Calcium signaling pathway with RMPs
Serum-Based Proteomic Approach to Identify Clinical Biomarkers of Radiation Exposure. Emeshaw Damtew Zebene, et al. Cancers (Basel). 2025 Mar;17(6). PMC11940482, F5

Calcium signaling pathway with RMPs. Upregulated RMPs are highlighted in red, while downregulated RMPs are highlighted in green

Possible Homo sapiens genes, matched automatically to the figure's text: MCU, PLN, CAV1, CAV2, CA1, CAV3, HRC, TFEB, TRDN, BCR, PI3
